Organism: Homo sapiens
Category: Metabolite Pathway / Drug Action

## Description
Chlorcyclizine is an H1 antihistamine. H1-antihistamines interfere with the agonist action of histamine at the H1 receptor and are administered to attenuate inflammatory process in order to treat conditions such as allergic rhinitis, allergic conjunctivitis, and urticaria. H1-antihistamines act on H1 receptors in T-cells to inhibit the immune response, in blood vessels to constrict dilated blood vessels, and in smooth muscles of lungs and intestines to relax those muscles. Allergies causes blood vessel dilation which causes swelling (edema) and fluid leakage. Chlorcyclizine inhibits the H1 histamine receptor on blood vessel endothelial cells. This normally activates the Gq signalling cascade which activates phospholipase C which catalyzes the production of Inositol 1,4,5-trisphosphate (IP3) and Diacylglycerol (DAG). Because of the inhibition, IP3 doesn't activate the release of calcium from the sarcoplasmic reticulum, and DAG doesn't activate the release of calcium into the cytosol of the endothelial cell. This causes a low concentration of calcium in the cytosol, and it, therefore, cannot bind to calmodulin. Calcium bound calmodulin is required for the activation of the calmodulin-binding domain of nitric oxide synthase. The inhibition of nitric oxide synthesis prevents the activation of myosin light chain phosphatase. This causes an accumulation of myosin light chain-phosphate which causes the muscle to contract and the blood vessel to constrict, decreasing the swelling and fluid leakage from the blood vessels caused by allergens.

## Proteins
Protein kinase C alpha type (PRKCA, P17252); Histamine H1 receptor (HRH1, P35367); Nitric oxide synthase, endothelial (NOS3, P29474); Voltage-dependent P/Q-type calcium channel subunit alpha-1A (CACNA1A, O00555); Voltage-dependent L-type calcium channel subunit beta-1 (CACNB1, Q02641); Voltage-dependent calcium channel subunit alpha-2/delta-2 (CACNA2D2, Q9NY47); Inositol 1,4,5-trisphosphate receptor type 1 (ITPR1, Q14643); Myosin light chain 3 (MYL3, P08590); Calmodulin-1 (CALM1, P0DP23); Myosin light chain kinase, smooth muscle (MYLK, Q15746); Phospholipase; Calmodulin

## Genes in the diagram
GNAQ, PLCB1, PPP1CB

## Compounds and other labels in the diagram
Activation; Calcium; Chlorcyclizine; Citrulline; diacylglycerol; FAD; Flavin Mononucleotide; Histamine; Hydrogen Ion; Inhibition; Inositol 1,4,5-trisphosphate; L-Arginine; Magnesium; Manganese; NADP; NADPH; Nitric oxide; Oxygen; Phosphatidylinositol 4,5-bisphosphate; Protein; Tetrahydrobiopterin; Water

## References
PMID 22035879, PMID 7913608, PMID 2174351, PMID 26499181, PMID 2890562, PMID 6701456, PMID 6387510, PMID 1678430, PMID 4074605, PMID 29126136, PMID 6385987, PMID 7925473, PMID 12508121, PMID 3417683, PMID 3357795, PMID 2789520, PMID 11118617

Pathway: Chlorcyclizine H1-Antihistamine Blood Vessel Constriction Action Pathway (SMP0175023, PW176710)